# Ceramide synthase 3 (gene CERS3, UniProt Q8IU89, HMDBP11631); also called CerS3, LAG1 longevity assurance homolog 3

Organism: Homo sapiens
EC: 2.3.1.24, 2.3.1.298, 2.3.1.297
Specific function: May be involved in sphingolipid synthesis or its regulation (By similarity).

## Reactions
Acyl-CoA+Sphingosine = Coenzyme A+N-Acylsphingosine (experimental data; R01496)
Acyl-CoA+Sphinganine = Coenzyme A+Dihydroceramide (experimental data; R06517)

## Pathways
sphingolipid metabolism

## Associated metabolites
Sphingosine; Coenzyme A; Sphinganine

## Gene Ontology
Biological process: sphingolipid biosynthetic process; phospholipid metabolic process; small molecule metabolic process
Cellular component: nuclear membrane; integral to membrane; endoplasmic reticulum membrane
Molecular function: sphingosine N-acyltransferase activity; sequence-specific DNA binding; sequence-specific DNA binding transcription factor activity